nad (ZFIN:ZDB-GENE-090910-1)
GO-CAM causal activity model. Organism: Danio rerio.

Annotated activities:
- ZDB-GENE-090910-1 acts causally upstream of or within response to amphetamine [mutant phenotype: PMID 19646228]